A KEGG ortholog group

## Functional classification
KEGG Orthology (KO) > Brite Hierarchies > Protein families: signaling and cellular processes > Antimicrobial resistance genes
Enzymes > 2. Transferases > 2.7  Transferring phosphorus-containing groups > 2.7.1  Phosphotransferases with an alcohol group as acceptor > 2.7.1.95  kanamycin kinase
Antimicrobial resistance genes > Gene variants > Aminoglycoside resistance genes > O-Phosphotransferases
Antimicrobial resistance: KEGG signatures [br01600.html] > Signature KOs for antimicrobial resistance

The ortholog described above: aminoglycoside 3'-phosphotransferase II
KEGG ortholog K19300
Symbol: aph3-II
EC: 2.7.1.95

## Genes in model organisms
Pseudomonas aeruginosa PAO1: aph

## Cross-references
COG: COG3231
GO: 0008910

## References
Shaw KJ et al. Molecular genetics of aminoglycoside resistance genes and familial relationships of the aminoglycoside-modifying enzymes. Microbiol Rev 57:138-63 (1993) PMID:8385262
